Pathway: glycerophospholipid metabolism
Organism: Corynebacterium aurimucosum (strain ATCC 700975 / DSM 44827 / CIP 107346 / CN-1) (Corynebacterium nigricans)

Class: Membrane lipid metabolism

Member: Glycerol-3-phosphate dehydrogenase [NAD(P)+], gene gpsA (cauri_1159), UniProt C3PFZ8, EC 1.1.1.94
  dihydroxyacetone phosphate + NADH + H(+) => sn-glycerol 3-phosphate + NAD(+) [RHEA:11092]
  dihydroxyacetone phosphate + NADPH + H(+) => sn-glycerol 3-phosphate + NADP(+) [RHEA:11096]
  Location: Cytoplasm
  Evidence for the pathway: by sequence model
